Organism: Pseudomonas savastanoi pv. phaseolicola (strain 1448A / Race 6) (Pseudomonas syringae pv. phaseolicola (strain 1448A / Race 6))

Member: 3-hydroxydecanoyl-[acyl-carrier-protein] dehydratase, gene fabA (PSPPH_1990), UniProt Q48K61, EC 4.2.1.59, 5.3.3.14
  a (3R)-hydroxyacyl-[ACP] = a (2E)-enoyl-[ACP] + H2O [RHEA:13097]
  (3R)-hydroxydecanoyl-[ACP] = (2E)-decenoyl-[ACP] + H2O [RHEA:41860]
  (2E)-decenoyl-[ACP] = (3Z)-decenoyl-[ACP] [RHEA:23568]
  Location: Cytoplasm
  Evidence for the pathway: by sequence model

Pathway: fatty acid biosynthesis (lipid metabolism) in Pseudomonas savastanoi pv. phaseolicola (strain 1448A / Race 6) (Pseudomonas syringae pv. phaseolicola (strain 1448A / Race 6)).
